Denitrification process
Biology of Pseudomonas stutzeri. Jorge Lalucat, et al. Microbiol Mol Biol Rev. 2006 Jun;70(2):510-547. PMC1489536, F3

Denitrification process. Shown is a hypothetical model of the denitrification pathway in P. stutzeri, which comprises respiratory nitrate reductase (NAR), nitrite reductase (NIR), NO reductase (NOR), and N2O reductase (N2OR). Furthermore, evidence for the presence of a periplasmic nitrate reductase (NAP) in P. stutzeri exists (). The postulated nitrate/nitrite antiporter at the inner membrane has been also included in the model. The organization of the nar (), nir, nor, and nos () genes of P. stutzeri is also shown. The numbers of amino acids of the hypothetical gene products are used to label unassigned ORFs. Abbreviations: b, heme B; c, heme C; c551, cytochrome c551; CuA and CuZ, copper centers A and Z, respectively; Cyt c, unspecified c-type cytochromes accepting electrons from bc1; Cyt cb, cytochrome cb terminal oxidase complex; Cyt bc1, cytochrome bc1 complex; d1, heme D1; FeS, iron-sulfur centers; MGD, molybdenum cofactor; orf, open reading frames; Q, QH2 quinone cycle. Gene abbreviations are described in the text. (Adapted from references 138 and 230; adapted from reference 420 with permission.)
